Candidate Homo sapiens genes, from OCR of the figure and alias matching: CP, CCNE1, ZBTB17, WNT1, WNT5A, WNT6, WNT7A, WNT8A, WNT8B, WNT10B, WNT2B, WNT16, WNT2, WNT3, WNT7B, WNT11, WNT9A, WNT9B, WNT4, WNT10A, WNT5B, WNT3A, RXRB, RXRG, RXRA

Caption: Enrichment of differentially expressed genes in canonical pathways and disease/function features analyzed in IPA. The green fill is down-regulated and red fill is up-regulated genes (p < 0.05, FC = 1.5 -up or -down) between control group and animals fed with HFD. The shape represents the type of molecules (kinase, receptor etc.) as represented in the figure. There is little overlap between LXR/RXR and Molecular Mechanism of Cancer or Wnt/ beta-catenin pathway but most contribute to the disease/function cancer of cells. (A)- There is a limited gene shared between epithelial adherens junctional signaling and molecular mechanism of cancer but both pathways contribute to the function Cancer of Cells (B)- CP: Canonical Pathway, solid line represents the genes specific to pathway, dotted line represents the genes common among various canonical pathway and disease/function. CO: Correlation between the molecules and/or annotation and number indicate the literature finding curated in IPA knowledge base.
Paper: Effects of High-Fructose Diet vs. Teklad Diet in the MNU-Induced Rat Mammary Cancer Model: Altered Tumorigenesis, Metabolomics and Tumor RNA Expression. Amit Kumar, et al. J Obes Chronic Dis. ;5(1):67-78. PMC8026172, F5
Pathway figure: High-Fructose Diet vs. Teklad Diet in the MNU-Induced Rat Mammary Cancer Model: Altered Tumorigenesis, Metabolomics and Tumor RNA Expression
